One subsystem of Escherichia coli str. B substr. BL21(DE3) (BioModels MODEL2408040002), a genome-scale metabolic model of Escherichia coli: 18 reactions and 19 genes.
The model assigns no subsystems; reactions are grouped by the KEGG pathway of their KEGG reaction, so a group may be only a fragment of its pathway.

reaction | equation | compartment | EC | gene rule | PMID
L-rhamnose isomerase | L-Rhamnose ⇌ L-Rhamnulose | cytosol | 5.3.1.14 | rhaA [ECD_03789] | -
Rhamnulokinase | ATP + L-Rhamnulose → ADP + H+ + L-Rhamnulose 1-phosphate | cytosol | 2.7.1.5 | rhaB [ECD_03790] | -
Rhamnulose-1-phosphate aldolase | L-Rhamnulose 1-phosphate ⇌ Dihydroxyacetone phosphate + L-Lactaldehyde | cytosol | 4.1.2.19 | rhaD [ECD_03788] | -
L-fuculose 1-phosphate aldolase | L-Fuculose 1-phosphate ⇌ Dihydroxyacetone phosphate + L-Lactaldehyde | cytosol | 4.1.2.17 | ygbL [ECD_02588] | -
Triose-phosphate isomerase | Dihydroxyacetone phosphate ⇌ Glyceraldehyde 3-phosphate | cytosol | 5.3.1.1 | tpiA [ECD_03804] | -
Hexokinase (D-fructose:ATP) | ATP + D-Fructose → ADP + D-Fructose 6-phosphate + H+ | cytosol | 2.7.1.1, 2.7.1.4 | mak [ECD_00343] | -
Mannose-6-phosphate isomerase | D-Mannose 6-phosphate ⇌ D-Fructose 6-phosphate | cytosol | 5.3.1.8 | manA [ECD_01582] | -
Sorbitol-6-phosphate dehydrogenase | NAD+ + D-Sorbitol 6-phosphate ⇌ D-Fructose 6-phosphate + H+ + NADH | cytosol | 1.1.1.140 | srlD [ECD_02555] | -
Mannitol-1-phosphate 5-dehydrogenase | D-Mannitol 1-phosphate + NAD+ ⇌ D-Fructose 6-phosphate + H+ + NADH | cytosol | 1.1.1.17 | mtlD [ECD_03455] | -
Allulose 6-phosphate epimerase | Allulose 6-phosphate ⇌ D-Fructose 6-phosphate | cytosol | 5.1.3.- | alsE [ECD_03957] | -
Hexokinase (D-mannose:ATP) | ATP + D-Mannose → ADP + H+ + D-Mannose 6-phosphate | cytosol | 2.7.1.1, 2.7.1.7 | - | -
Phosphomannomutase | D-Mannose 1-phosphate ⇌ D-Mannose 6-phosphate | cytosol | 5.4.2.8 | cpsG [ECD_01954] or ECD_01932 | -
L-fuculokinase | ATP + L-fuculose → ADP + L-Fuculose 1-phosphate + H+ | cytosol | 2.7.1.51 | fucK [ECD_02654] | -
Allose kinase | D-Allose + ATP → ADP + D-Allose 6-phosphate + H+ | cytosol | 2.7.1.55 | alsK [ECD_03956] | -
Allose 6-phosphate isomerase | D-Allose 6-phosphate ⇌ Allulose 6-phosphate | cytosol | 5.3.1.6 | rpiB [ECD_03962] | -
GDP-D-mannose dehydratase | GDP-D-mannose → GDP-4-dehydro-6-deoxy-D-mannose + H2O | cytosol | 4.2.1.47 | gmd [ECD_01959] | -
Mannose-1-phosphate guanylyltransferase (GDP) | GDP + H+ + D-Mannose 1-phosphate → GDP-D-mannose + Phosphate | cytosol | 2.7.7.22 | cpsB [ECD_01955] or ECD_01933 | -
GDP-mannose phyrophosphatase | GDP-D-mannose + H2O → GMP + 2 H+ + D-Mannose 1-phosphate | cytosol | 3.6.1.-, 3.6.1.21 | nudK [ECD_02358] | -

Subsystem: Fructose and mannose metabolism